Regulon: Daci_3053 regulon
Organism: Delftia acidovorans SPH-1
Source: RegPrecise 3
Regulator type: Transcription factor
Size: 6 genes in 2 operons
Method: comparative genomics reconstruction; positions are relative to the first gene's start codon
Biological process: Glycolate utilization; Lactate utilization
Regulator family: GntR/Others
Regulator locus tag: Daci_3053, Daci_3062
Regulog: Daci_3053 - Comamonadaceae

Regulated operons:
Operon Daci_3053-dld2
  Sites: TTTTTGCATTCAAAAT at -102 (score 5.8); AAAATGAATGCAAAAT at -36 (score 4.6)
  Daci_3053: Transcriptional regulator associated with tricarboxylic transport, GntR family
  dld2 (Daci_3054): D-lactate dehydrogenase, alternative
Operon sgaA-tctC-tctB-tctA
  Sites: ATTTTGCATTCATTTT at -138 (score 4.6); ATTTTGAATGCAAAAA at -72 (score 5.8)
  sgaA (Daci_3052): Serine--glyoxylate aminotransferase (EC 2.6.1.45)
  tctC (Daci_3051): Tricarboxylate transport protein TctC, periplasmic binding subunit
  tctB (Daci_3050): Tricarboxylate transport protein TctB, small permease component
  tctA (Daci_3049): Tricarboxylate transport membrane protein TctA, large permease component
